Reaction catalysed:
- [[Fe-S] cluster scaffold protein carrying a second [4Fe-4S](2+) cluster] + N(6)-octanoyl-L-lysyl-[protein] + 2 oxidized [2Fe-2S]-[ferredoxin] + 2 S-adenosyl-L-methionine + 4 H(+) = [[Fe-S] cluster scaffold protein] + N(6)-[(R)-dihydrolipoyl]-L-lysyl-[protein] + 4 Fe(3+) + 2 hydrogen sulfide + 2 5'-deoxyadenosine + 2 L-methionine + 2 reduced [2Fe-2S]-[ferredoxin]
Rhea reactions: [[Fe-S] cluster scaffold protein carrying a second [4Fe-4S](2+) cluster] + N(6)-octanoyl-L-lysyl-[protein] + 2 oxidized [2Fe-2S]-[ferredoxin] + 2 S-adenosyl-L-methionine + 4 H(+) = [[Fe-S] cluster scaffold protein] + N(6)-[(R)-dihydrolipoyl]-L-lysyl-[protein] + 4 Fe(3+) + 2 hydrogen sulfide + 2 5'-deoxyadenosine + 2 L-methionine + 2 reduced [2Fe-2S]-[ferredoxin] (RHEA:16585)
Cofactors recorded on its proteins: [4Fe-4S] cluster (646)
Pathways recorded on its proteins:
- Protein modification; protein lipoylation via endogenous pathway; protein N(6)-(lipoyl)lysine from octanoyl-[acyl-carrier-protein] (646)

Swiss-Prot proteins (646 in 620 organisms):
- Acidiphilium cryptum (strain JF-5): lipA (A5G2D2)
- Acidithiobacillus ferrooxidans (strain ATCC 23270 / DSM 14882 / CIP 104768 / NCIMB 8455) (Ferrobacillus ferrooxidans (strain ATCC 23270)): lipA (B7J7N7)
- Acidithiobacillus ferrooxidans (strain ATCC 53993 / BNL-5-31) (Leptospirillum ferrooxidans (ATCC 53993)): lipA (B5EMR4)
- Acidothermus cellulolyticus (strain ATCC 43068 / DSM 8971 / 11B): lipA (A0LTD9)
- Acidovorax ebreus (strain TPSY) (Diaphorobacter sp. (strain TPSY)): lipA (B9MB93)
- Acidovorax sp. (strain JS42): lipA (A1W2S7)
- Actinobacillus pleuropneumoniae serotype 3 (strain JL03): lipA (B0BRR9)
- Actinobacillus pleuropneumoniae serotype 5b (strain L20): lipA (A3N2P1)
- Actinobacillus pleuropneumoniae serotype 7 (strain AP76): lipA (B3H2J0)
- Actinobacillus succinogenes (strain ATCC 55618 / DSM 22257 / CCUG 43843 / 130Z): lipA (A6VM79)
- Aedes aegypti (Yellowfever mosquito) (Culex aegypti): AAEL009368 (Q16W22)
- Aeromonas hydrophila subsp. hydrophila (strain ATCC 7966 / DSM 30187 / BCRC 13018 / CCUG 14551 / JCM 1027 / KCTC 2358 / NCIMB 9240 / NCTC 8049): lipA (A0KNA3)
- Aeromonas salmonicida (strain A449): lipA (A4SJV5)
- Aeropyrum pernix (strain ATCC 700893 / DSM 11879 / JCM 9820 / NBRC 100138 / K1): lipA (Q9Y9E3)
- Afipia carboxidovorans (strain ATCC 49405 / DSM 1227 / KCTC 32145 / OM5) (Oligotropha carboxidovorans): lipA (B6JDY1)
- Agrobacterium fabrum (strain C58 / ATCC 33970) (Agrobacterium tumefaciens (strain C58)): lipA (Q8UFG1)
- Ajellomyces capsulatus (strain G186AR / H82 / ATCC MYA-2454 / RMSCC 2432) (Darling's disease fungus) (Histoplasma capsulatum): HCBG_07690 (C0NXP6)
- Ajellomyces capsulatus (strain H143) (Darling's disease fungus) (Histoplasma capsulatum): HCDG_07601 (C6HLY2)
- Ajellomyces dermatitidis (strain ER-3 / ATCC MYA-2586) (Blastomyces dermatitidis): BDCG_05907 (C5GPL2)
- Alcanivorax borkumensis (strain ATCC 700651 / DSM 11573 / NCIMB 13689 / SK2): lipA (Q0VN36)
- Aliivibrio fischeri (strain ATCC 700601 / ES114) (Vibrio fischeri): lipA (Q5E6V9)
- Aliivibrio fischeri (strain MJ11) (Vibrio fischeri): lipA (B5FBJ6)
- Aliivibrio salmonicida (strain LFI1238) (Vibrio salmonicida (strain LFI1238)): lipA (B6EIF3)
- Alkalilimnicola ehrlichii (strain ATCC BAA-1101 / DSM 17681 / MLHE-1): lipA (Q0A8A4)
- Alkaliphilus metalliredigens (strain QYMF): lipA (A6TWC9)
- Anaeromyxobacter dehalogenans (strain 2CP-C): lipA (Q2IIW6)
- Anaeromyxobacter sp. (strain Fw109-5): lipA (A7HBU9)
- Anaplasma marginale (strain St. Maries): lipA (Q5PAD4)
- Anaplasma phagocytophilum (strain HZ): lipA (Q2GKX7)
- Aquifex aeolicus (strain VF5): lipA (O67368)
- Arabidopsis thaliana (Mouse-ear cress): LIP1 (Q9ZWT1), LIP1P (Q8LEE8)
- Aromatoleum aromaticum (strain DSM 19018 / LMG 30748 / EbN1) (Azoarcus sp. (strain EbN1)): lipA (Q5P4B8)
- Arthroderma otae (strain ATCC MYA-4605 / CBS 113480) (Microsporum canis): MCYG_08114 (C5FZJ2)
- Aspergillus clavatus (strain ATCC 1007 / CBS 513.65 / DSM 816 / NCTC 3887 / NRRL 1 / QM 1276 / 107): ACLA_034510 (A1CJC4)
- Aspergillus fischeri (strain ATCC 1020 / DSM 3700 / CBS 544.65 / FGSC A1164 / JCM 1740 / NRRL 181 / WB 181) (Neosartorya fischeri): NFIA_070700 (A1D855)
- Aspergillus flavus (strain ATCC 200026 / FGSC A1120 / IAM 13836 / NRRL 3357 / JCM 12722 / SRRC 167): AFLA_100710 (B8NUL8)
- Aspergillus fumigatus (strain ATCC MYA-4609 / CBS 101355 / FGSC A1100 / Af293) (Neosartorya fumigata): AFUA_3G06560 (Q4WWP1)
- Aspergillus fumigatus (strain CBS 144.89 / FGSC A1163 / CEA10) (Neosartorya fumigata): AFUB_042490 (B0XYY2)
- Aspergillus nidulans (strain FGSC A4 / ATCC 38163 / CBS 112.46 / NRRL 194 / M139) (Emericella nidulans): AN9486 (Q5AQE4)
- Aspergillus niger (strain ATCC MYA-4892 / CBS 513.88 / FGSC A1513): An11g09760 (A5ABM5)
- Aspergillus oryzae (strain ATCC 42149 / RIB 40) (Yellow koji mold): AO090020000344 (Q2U4H2)
- Azoarcus olearius: lipA (A1K1U7)
- Azorhizobium caulinodans (strain ATCC 43989 / DSM 5975 / JCM 20966 / LMG 6465 / NBRC 14845 / NCIMB 13405 / ORS 571): lipA (A8I4L8)
- Azotobacter vinelandii (strain DJ / ATCC BAA-1303): lipA (C1DMR1)
- Bacillus anthracis: lipA (Q81XM8)
- Bacillus anthracis (strain A0248): lipA (C3PDK2)
- Bacillus anthracis (strain CDC 684 / NRRL 3495): lipA (C3LCA6)
- Bacillus cereus (strain 03BB102): lipA (C1EY56)
- Bacillus cereus (strain AH187): lipA (B7HUW3)
- Bacillus cereus (strain AH820): lipA (B7JDM3)
- Bacillus cereus (strain ATCC 10987 / NRS 248): lipA (Q72YB2)
- Bacillus cereus (strain ATCC 14579 / DSM 31 / CCUG 7414 / JCM 2152 / NBRC 15305 / NCIMB 9373 / NCTC 2599 / NRRL B-3711): lipA (Q816A0)
- Bacillus cereus (strain B4264): lipA (B7HCZ6)
- Bacillus cereus (strain G9842): lipA (B7IMZ7)
- Bacillus cereus (strain Q1): lipA (B9J3H2)
- Bacillus cereus (strain ZK / E33L): lipA (Q631Z7)
- Bacillus cytotoxicus (strain DSM 22905 / CIP 110041 / 391-98 / NVH 391-98): lipA (A7GUG3)
- Bacillus mycoides (strain KBAB4) (Bacillus weihenstephanensis): lipA (A9VNX6)
- Bacillus pumilus (strain SAFR-032): lipA (A8FH34)
- Bacillus subtilis (strain 168): lipA (O32129)
- Bacillus thuringiensis (strain Al Hakam): lipA (A0RKF7)
- Bacillus thuringiensis subsp. konkukian (strain 97-27): lipA (Q6HBT4)
- Bacillus velezensis (strain DSM 23117 / BGSC 10A6 / LMG 26770 / FZB42) (Bacillus amyloliquefaciens subsp. plantarum): lipA (A7Z8E8)
- Bacteroides fragilis (strain ATCC 25285 / DSM 2151 / CCUG 4856 / JCM 11019 / LMG 10263 / NCTC 9343 / Onslow / VPI 2553 / EN-2): lipA (Q5LGU6)
- Bacteroides fragilis (strain YCH46): lipA (Q64XQ0)
- Bacteroides thetaiotaomicron (strain ATCC 29148 / DSM 2079 / JCM 5827 / CCUG 10774 / NCTC 10582 / VPI-5482 / E50): lipA (Q8A029)
- Bartonella bacilliformis (strain ATCC 35685 / KC583 / Herrer 020/F12,63): lipA (A1USA0)
- Bartonella henselae (strain ATCC 49882 / DSM 28221 / CCUG 30454 / Houston 1) (Rochalimaea henselae): lipA (Q6G401)
- Bartonella quintana (strain Toulouse) (Rochalimaea quintana): lipA (Q6G166)
- Bartonella tribocorum (strain DSM 28219 / CCUG 45778 / CIP 105476 / IBS 506): lipA (A9IS79)
- Baumannia cicadellinicola subsp. Homalodisca coagulata: lipA (Q1LTM3)
- Beijerinckia indica subsp. indica (strain ATCC 9039 / DSM 1715 / NCIMB 8712): lipA (B2IB58)
- Beutenbergia cavernae (strain ATCC BAA-8 / DSM 12333 / CCUG 43141 / JCM 11478 / NBRC 16432 / NCIMB 13614 / HKI 0122): lipA (C5C4Y6)
- Blastomyces gilchristii (strain SLH14081) (Blastomyces dermatitidis): BDBG_06713 (C5JVC1)
- Bordetella avium (strain 197N): lipA (Q2L1D8)
- Bordetella bronchiseptica (strain ATCC BAA-588 / NCTC 13252 / RB50) (Alcaligenes bronchisepticus): lipA (Q7WR00)
- Bordetella parapertussis (strain 12822 / ATCC BAA-587 / NCTC 13253): lipA (Q7W222)
- Bordetella pertussis (strain Tohama I / ATCC BAA-589 / NCTC 13251): lipA (Q7W0K8)
- Bos taurus (Bovine): LIAS (Q5BIP7)
- Bradyrhizobium diazoefficiens (strain JCM 10833 / BCRC 13528 / IAM 13628 / NBRC 14792 / USDA 110): lipA1 (Q89LR6), lipA2 (Q89NW6)
- Bradyrhizobium sp. (strain BTAi1 / ATCC BAA-1182): lipA (A5EIM5)
- Bradyrhizobium sp. (strain ORS 278): lipA (A4YUR5)
- Branchiostoma floridae (Florida lancelet) (Amphioxus): BRAFLDRAFT_125969 (C3Y3G4)
- Brucella abortus (strain 2308): lipA (Q2YPV8)
- Brucella abortus (strain S19): lipA (B2S5X5)
- Brucella abortus biovar 1 (strain 9-941): lipA (Q57D15)
- Brucella anthropi (strain ATCC 49188 / DSM 6882 / CCUG 24695 / JCM 21032 / LMG 3331 / NBRC 15819 / NCTC 12168 / Alc 37) (Ochrobactrum anthropi): lipA (A6X0M7)
- Brucella canis (strain ATCC 23365 / NCTC 10854 / RM-666): lipA (A9M5D7)
- Brucella melitensis biotype 1 (strain ATCC 23456 / CCUG 17765 / NCTC 10094 / 16M): lipA (P65281)
- Brucella melitensis biotype 2 (strain ATCC 23457): lipA (C0RJ95)
- Brucella ovis (strain ATCC 25840 / 63/290 / NCTC 10512): lipA (A5VQP8)
- Brucella suis (strain ATCC 23445 / NCTC 10510): lipA (B0CGS4)
- Brucella suis biovar 1 (strain 1330): lipA (P65282)
- Brugia malayi (Filarial nematode worm): Bm1_23910 (A8PF69)
- Buchnera aphidicola subsp. Acyrthosiphon pisum (strain 5A): lipA (B8D962)
- Buchnera aphidicola subsp. Acyrthosiphon pisum (strain APS) (Acyrthosiphon pisum symbiotic bacterium): lipA (P57357)
- Buchnera aphidicola subsp. Acyrthosiphon pisum (strain Tuc7): lipA (B8D7G6)
- Buchnera aphidicola subsp. Baizongia pistaciae (strain Bp): lipA (Q89AL7)
- Buchnera aphidicola subsp. Cinara cedri (strain Cc): lipA (Q057Q7)
- Buchnera aphidicola subsp. Schizaphis graminum (strain Sg): lipA (Q8K9Q2)
- Burkholderia mallei (strain ATCC 23344): lipA (Q62N16)
- Burkholderia mallei (strain NCTC 10229): lipA (A2S5Y9)
- Burkholderia mallei (strain NCTC 10247): lipA (A3MR17)
- Burkholderia mallei (strain SAVP1): lipA (A1V016)
- Burkholderia pseudomallei (strain 1106a): lipA (A3NQX6)
- Burkholderia pseudomallei (strain 1710b): lipA (Q3JWL1)
- Burkholderia pseudomallei (strain 668): lipA (A3N576)
- Burkholderia pseudomallei (strain K96243): lipA (Q9EYP3)
- Burkholderia thailandensis (strain ATCC 700388 / DSM 13276 / CCUG 48851 / CIP 106301 / E264): lipA (Q2T1K5)
- Caenorhabditis elegans: lias-1 (Q21452)
- Caldanaerobacter subterraneus subsp. tengcongensis (strain DSM 15242 / JCM 11007 / NBRC 100824 / MB4) (Thermoanaerobacter tengcongensis): lipA (Q8R9E1)
- Caldicellulosiruptor bescii (strain ATCC BAA-1888 / DSM 6725 / KCTC 15123 / Z-1320) (Anaerocellum thermophilum): lipA (B9MQ24)
- Caldicellulosiruptor saccharolyticus (strain ATCC 43494 / DSM 8903 / Tp8T 6331): lipA (A4XHV2)
- Candida albicans (strain SC5314 / ATCC MYA-2876) (Yeast): LAB5 (P0CH67)
- Candida albicans (strain WO-1) (Yeast): LAB5 (P0CH68)
- Candida dubliniensis (strain CD36 / ATCC MYA-646 / CBS 7987 / NCPF 3949 / NRRL Y-17841) (Yeast): CD36_42180 (B9WFS9)
- Candida glabrata (strain ATCC 2001 / BCRC 20586 / JCM 3761 / NBRC 0622 / NRRL Y-65 / CBS 138) (Yeast) (Nakaseomyces glabratus): CAGL0I10923g (Q6FPY0)
- Candida tropicalis (strain ATCC MYA-3404 / T1) (Yeast): CTRG_00165 (C5M276)
- Caulobacter vibrioides (strain ATCC 19089 / CIP 103742 / CB 15) (Caulobacter crescentus): lipA (Q9A7I8)
- Caulobacter vibrioides (strain NA1000 / CB15N) (Caulobacter crescentus): lipA (B8GW82)
- Cereibacter sphaeroides (strain ATCC 17023 / DSM 158 / JCM 6121 / CCUG 31486 / LMG 2827 / NBRC 12203 / NCIMB 8253 / ATH 2.4.1.) (Rhodobacter sphaeroides): lipA (Q3J2P4)
- Cereibacter sphaeroides (strain ATCC 17025 / ATH 2.4.3) (Rhodobacter sphaeroides): lipA (A4WRC8)
- Cereibacter sphaeroides (strain ATCC 17029 / ATH 2.4.9) (Rhodobacter sphaeroides): lipA (A3PJL9)
- Cereibacter sphaeroides (strain KD131 / KCTC 12085) (Rhodobacter sphaeroides): lipA (B9KSE2)
- Chelativorans sp. (strain BNC1): lipA (Q11HV6)
- Chlamydia abortus (strain DSM 27085 / S26/3) (Chlamydophila abortus): lipA (Q5L4V4)
- Chlamydia caviae (strain ATCC VR-813 / DSM 19441 / 03DC25 / GPIC) (Chlamydophila caviae): lipA (Q821K6)
- Chlamydia felis (strain Fe/C-56) (Chlamydophila felis): lipA (Q256D6)
- Chlamydia muridarum (strain MoPn / Nigg): lipA (Q9PJI2)
- Chlamydia pneumoniae (Chlamydophila pneumoniae): lipA (Q9Z774)
- Chlamydia trachomatis serovar A (strain ATCC VR-571B / DSM 19440 / HAR-13): lipA (Q3KLD9)
- Chlamydia trachomatis serovar D (strain ATCC VR-885 / DSM 19411 / UW-3/Cx): lipA (O84562)
- Chlamydia trachomatis serovar L2 (strain ATCC VR-902B / DSM 19102 / 434/Bu): lipA (B0B8D2)
- Chlamydia trachomatis serovar L2b (strain UCH-1/proctitis): lipA (B0BA11)
- Chlamydomonas reinhardtii (Chlamydomonas smithii): LIP1 (A8JGF7), LIP1P (A8I2V9)
- Chlorobaculum parvum (strain DSM 263 / NCIMB 8327) (Chlorobium vibrioforme subsp. thiosulfatophilum): lipA (B3QNE9)
- Chlorobaculum tepidum (strain ATCC 49652 / DSM 12025 / NBRC 103806 / TLS) (Chlorobium tepidum): lipA (Q8KDH2)
- Chlorobium chlorochromatii (strain CaD3): lipA (Q3ARP5)
- Chlorobium limicola (strain DSM 245 / NBRC 103803 / 6330): lipA (B3ECK5)
- Chlorobium luteolum (strain DSM 273 / BCRC 81028 / 2530) (Pelodictyon luteolum): lipA (Q3B3Y5)
- Chlorobium phaeobacteroides (strain DSM 266 / SMG 266 / 2430): lipA (A1BFY3)
- Chlorobium phaeovibrioides (strain DSM 265 / 1930) (Prosthecochloris vibrioformis (strain DSM 265)): lipA (A4SEG3)
- Chloroflexus aggregans (strain MD-66 / DSM 9485): lipA (B8G782)
- Chloroflexus aurantiacus (strain ATCC 29364 / DSM 637 / Y-400-fl): lipA (B9LM70)
- Chloroflexus aurantiacus (strain ATCC 29366 / DSM 635 / J-10-fl): lipA (A9WEM1)
- Christiangramia forsetii (strain DSM 17595 / CGMCC 1.15422 / KT0803) (Gramella forsetii): lipA (A0M4W4)
- Chromobacterium violaceum (strain ATCC 12472 / DSM 30191 / JCM 1249 / CCUG 213 / NBRC 12614 / NCIMB 9131 / NCTC 9757 / MK): lipA (Q7NTF9)
- Citrifermentans bemidjiense (strain ATCC BAA-1014 / DSM 16622 / JCM 12645 / Bem) (Geobacter bemidjiensis): lipA (B5EAX0)
- Citrobacter koseri (strain ATCC BAA-895 / CDC 4225-83 / SGSC4696): lipA (A8AJH6)
- Clavibacter michiganensis subsp. michiganensis (strain NCPPB 382): lipA (A5CQ99)
- Clavibacter sepedonicus (Clavibacter michiganensis subsp. sepedonicus): lipA (B0RE24)
- Clavispora lusitaniae (strain ATCC 42720) (Yeast) (Candida lusitaniae): CLUG_04975 (C4YA37)
- Coccidioides posadasii (strain C735) (Valley fever fungus): CPC735_057610 (C5PIN8)
- Colwellia psychrerythraea (strain 34H / ATCC BAA-681) (Vibrio psychroerythus): lipA (Q484R8)
- Coprinopsis cinerea (strain Okayama-7 / 130 / ATCC MYA-4618 / FGSC 9003) (Inky cap fungus) (Hormographiella aspergillata): CC1G_03624 (A8N1T1)
- Corynebacterium aurimucosum (strain ATCC 700975 / DSM 44827 / CIP 107346 / CN-1) (Corynebacterium nigricans): lipA (C3PHK6)
- Corynebacterium diphtheriae (strain ATCC 700971 / NCTC 13129 / Biotype gravis): lipA (P61194)
- Corynebacterium efficiens (strain DSM 44549 / YS-314 / AJ 12310 / JCM 11189 / NBRC 100395): lipA (Q8FNP4)
- Corynebacterium glutamicum (strain ATCC 13032 / DSM 20300 / JCM 1318 / BCRC 11384 / CCUG 27702 / LMG 3730 / NBRC 12168 / NCIMB 10025 / NRRL B-2784 / 534): lipA (Q8NNJ0)
- Corynebacterium glutamicum (strain R): lipA (A4QFS3)
- Corynebacterium jeikeium (strain K411): lipA (Q4JWE0)
- Corynebacterium kroppenstedtii (strain DSM 44385 / JCM 11950 / CIP 105744 / CCUG 35717): lipA (C4LI04)
- Corynebacterium urealyticum (strain ATCC 43042 / DSM 7109): lipA (B1VHG8)
- Coxiella burnetii (strain CbuG_Q212) (Coxiella burnetii (strain Q212)): lipA (B6IZL4)
- Coxiella burnetii (strain CbuK_Q154) (Coxiella burnetii (strain Q154)): lipA (B6J7S3)
- Coxiella burnetii (strain Dugway 5J108-111): lipA (A9KFW5)
- Coxiella burnetii (strain RSA 331 / Henzerling II): lipA (A9NDX8)
- Coxiella burnetii (strain RSA 493 / Nine Mile phase I): lipA (Q83C63)
- Cronobacter sakazakii (strain ATCC BAA-894) (Enterobacter sakazakii): lipA (A7MNP9)
- Cryptococcus deneoformans (strain B-3501A) (Cryptococcus neoformans var. neoformans serotype D): CNBI2500 (P0CO59)
- Cryptococcus deneoformans (strain JEC21 / ATCC MYA-565) (Cryptococcus neoformans var. neoformans serotype D): CNL04340 (P0CO58)
- Culex quinquefasciatus (Southern house mosquito) (Culex pungens): CPIJ004250 (B0WAU6)
- Cupriavidus metallidurans (strain ATCC 43123 / DSM 2839 / NBRC 102507 / CH34) (Ralstonia metallidurans): lipA (Q1LSC9)
- Cupriavidus necator (strain ATCC 17699 / DSM 428 / KCTC 22496 / NCIMB 10442 / H16 / Stanier 337) (Ralstonia eutropha): lipA (Q0KFE6)
- Cupriavidus pinatubonensis (strain JMP 134 / LMG 1197) (Cupriavidus necator (strain JMP 134)): lipA (Q477G5)
- Cupriavidus taiwanensis (strain DSM 17343 / BCRC 17206 / CCUG 44338 / CIP 107171 / LMG 19424 / R1) (Ralstonia taiwanensis (strain LMG 19424)): lipA (B2AG37)
- Cutibacterium acnes (strain DSM 16379 / KPA171202) (Propionibacterium acnes): lipA (Q6A9X0)
- Cytophaga hutchinsonii (strain ATCC 33406 / DSM 1761 / CIP 103989 / NBRC 15051 / NCIMB 9469 / D465): lipA (Q11Q84)
- Danio rerio (Zebrafish) (Brachydanio rerio): lias (Q6PHG4)
- Debaryomyces hansenii (strain ATCC 36239 / CBS 767 / BCRC 21394 / JCM 1990 / NBRC 0083 / IGC 2968) (Yeast) (Torulaspora hansenii): DEHA2G18854g (B5RUV1)
- Dechloromonas aromatica (strain RCB): lipA (Q47JD5)
- Deinococcus geothermalis (strain DSM 11300 / CIP 105573 / AG-3a): lipA (Q1IXJ7)
- Deinococcus radiodurans (strain ATCC 13939 / DSM 20539 / JCM 16871 / CCUG 27074 / LMG 4051 / NBRC 15346 / NCIMB 9279 / VKM B-1422 / R1): lipA (Q9RWA4)
- Delftia acidovorans (strain DSM 14801 / SPH-1): lipA (A9BPT7)
- Desulforamulus reducens (strain ATCC BAA-1160 / DSM 100696 / MI-1) (Desulfotomaculum reducens): lipA (A4J247)
- Desulfotalea psychrophila (strain LSv54 / DSM 12343): lipA (Q6ARK0)
- Dichelobacter nodosus (strain VCS1703A): lipA (A5EVQ3)
- Drosophila ananassae (Fruit fly): Las (B3M996)
- Drosophila erecta (Fruit fly): Las (B3NIL9)
- Drosophila grimshawi (Hawaiian fruit fly) (Idiomyia grimshawi): Las (B4J3F3)
- Drosophila melanogaster (Fruit fly): Las (Q7JQW6)
- Drosophila mojavensis (Fruit fly): Las (B4KYY0)
- Drosophila pseudoobscura pseudoobscura (Fruit fly): Las (Q2LYK1)
- Drosophila sechellia (Fruit fly): Las (B4IAA7)
- Drosophila willistoni (Fruit fly): Las (B4MXR6)
- Drosophila yakuba (Fruit fly): Las1 (B4IUG3), Las2 (B4PF83)
- Ectopseudomonas mendocina (strain ymp) (Pseudomonas mendocina): lipA (A4XYX3)
- Edwardsiella ictaluri (strain 93-146): lipA (C5BGD9)
- Ehrlichia canis (strain Jake): lipA (Q3YRT2)
- Ehrlichia chaffeensis (strain ATCC CRL-10679 / Arkansas): lipA (Q2GGX7)
- Ehrlichia ruminantium (strain Gardel): lipA (Q5FFK4)
- Ehrlichia ruminantium (strain Welgevonden): lipA (Q5HB02)
- Ehrlichia sennetsu (strain ATCC VR-367 / Miyayama) (Neorickettsia sennetsu): lipA (Q2GE84)
- Enterobacter sp. (strain 638): lipA (A4W814)
- Eremothecium gossypii (strain ATCC 10895 / CBS 109.51 / FGSC 9923 / NRRL Y-1056) (Yeast) (Ashbya gossypii): AGR231C (Q74ZH6)
- Erwinia tasmaniensis (strain DSM 17950 / CFBP 7177 / CIP 109463 / NCPPB 4357 / Et1/99): lipA (B2VBK1)
- Erythrobacter litoralis (strain HTCC2594): lipA (Q2NAD7)
- Escherichia coli (strain 55989 / EAEC): lipA (B7L9H2)
- Escherichia coli (strain ATCC 8739 / DSM 1576 / NBRC 3972 / NCIMB 8545 / WDCM 00012 / Crooks): lipA (B1IYI0)
- Escherichia coli (strain K12 / MC4100 / BW2952): lipA (C4ZWB5)
- Escherichia coli (strain K12): lipA (P60716)
- Escherichia coli (strain SE11): lipA (B6I137)
- Escherichia coli (strain SMS-3-5 / SECEC): lipA (B1LKL9)
- Escherichia coli (strain UTI89 / UPEC): lipA (Q1RET3)
- Escherichia coli O127:H6 (strain E2348/69 / EPEC): lipA (B7UKR9)
- Escherichia coli O139:H28 (strain E24377A / ETEC): lipA (A7ZJ15)
- Escherichia coli O157:H7: lipA (P60718)
- Escherichia coli O157:H7 (strain EC4115 / EHEC): lipA (B5YQH9)
- Escherichia coli O17:K52:H18 (strain UMN026 / ExPEC): lipA (B7N9N3)
- Escherichia coli O1:K1 / APEC: lipA (A1A8Q3)
- Escherichia coli O45:K1 (strain S88 / ExPEC): lipA (B7MFQ1)
- Escherichia coli O6:H1 (strain CFT073 / ATCC 700928 / UPEC): lipA (P60717)
- Escherichia coli O6:K15:H31 (strain 536 / UPEC): lipA (Q0TK45)
- Escherichia coli O7:K1 (strain IAI39 / ExPEC): lipA (B7NLY7)
- Escherichia coli O8 (strain IAI1): lipA (B7M5F5)
- Escherichia coli O81 (strain ED1a): lipA (B7MRR5)
- Escherichia coli O9:H4 (strain HS): lipA (A7ZXQ4)
- Escherichia fergusonii (strain ATCC 35469 / DSM 13698 / CCUG 18766 / IAM 14443 / JCM 21226 / LMG 7866 / NBRC 102419 / NCTC 12128 / CDC 0568-73): lipA (B7LLI3)
- Flavobacterium johnsoniae (strain ATCC 17061 / DSM 2064 / JCM 8514 / BCRC 14874 / CCUG 350202 / NBRC 14942 / NCIMB 11054 / UW101) (Cytophaga johnsonae): lipA (A5FNF9)
- Flavobacterium psychrophilum (strain ATCC 49511 / DSM 21280 / CIP 103535 / JIP02/86): lipA (A6GZL9)
- Francisella philomiragia subsp. philomiragia (strain ATCC 25017 / CCUG 19701 / FSC 153 / O#319-036): lipA (B0TZD6)
- Francisella tularensis subsp. holarctica (strain FTNF002-00 / FTA): lipA (A7NBV0)
- Francisella tularensis subsp. holarctica (strain LVS): lipA (Q2A3R2)
- Francisella tularensis subsp. holarctica (strain OSU18): lipA (Q0BM68)
- Francisella tularensis subsp. mediasiatica (strain FSC147): lipA (B2SH72)
- Francisella tularensis subsp. novicida (strain ATCC 15482 / CCUG 33449 / U112): lipA (A0Q6Q2)
- Francisella tularensis subsp. tularensis (strain FSC 198): lipA (Q14IH3)
- Francisella tularensis subsp. tularensis (strain SCHU S4 / Schu 4): lipA (Q5NH21)
- Francisella tularensis subsp. tularensis (strain WY96-3418): lipA (A4IY90)
- Frankia alni (strain DSM 45986 / CECT 9034 / ACN14a): lipA (Q0RFE8)
- Frankia casuarinae (strain DSM 45818 / CECT 9043 / HFP020203 / CcI3): lipA (Q2J897)
- Fusarium vanettenii (strain ATCC MYA-4622 / CBS 123669 / FGSC 9596 / NRRL 45880 / 77-13-4) (Fusarium solani subsp. pisi): NECHADRAFT_66689 (C7Z527)
- Geobacillus kaustophilus (strain HTA426): lipA (Q5KVM7)
- Geobacillus sp. (strain WCH70): lipA (C5D7H5)
- Geobacillus thermodenitrificans (strain NG80-2): lipA (A4ISG5)
- Geobacter metallireducens (strain ATCC 53774 / DSM 7210 / GS-15): lipA (Q39QW1)
- Geobacter sp. (strain M21): lipA (C6DYX9)
- Geobacter sulfurreducens (strain ATCC 51573 / DSM 12127 / PCA): lipA (P61196)
- Geotalea daltonii (strain DSM 22248 / JCM 15807 / FRC-32) (Geobacter daltonii): lipA (B9M4F4)
- Geotalea uraniireducens (strain Rf4) (Geobacter uraniireducens): lipA (A5GCS6)
- Gillisella ampelina (strain ATCC BAA-846 / DSM 112012 / S4) (Agrobacterium vitis): lipA (B9JW84)
- Glaesserella parasuis serovar 5 (strain SH0165) (Haemophilus parasuis): lipA (B8F679)
- Gloeobacter violaceus (strain ATCC 29082 / PCC 7421): lipA1 (Q7NLU2), lipA2 (Q7NFJ9)
- Gluconobacter oxydans (strain 621H) (Gluconobacter suboxydans): lipA (Q5FNM1)
- Granulibacter bethesdensis (strain ATCC BAA-1260 / CGDNIH1): lipA (Q0BSW6)
- Haemophilus ducreyi (strain 35000HP / ATCC 700724): lipA (Q7VKB1)
- Haemophilus influenzae (strain 86-028NP): lipA (Q4QPL8)
- Haemophilus influenzae (strain ATCC 51907 / DSM 11121 / KW20 / Rd): lipA (P44463)
- Haemophilus influenzae (strain PittEE): lipA (A5UBB2)
- Haemophilus influenzae (strain PittGG): lipA (A5UFJ8)
- Hahella chejuensis (strain KCTC 2396): lipA (Q2SA38)
- Halalkalibacterium halodurans (strain ATCC BAA-125 / DSM 18197 / FERM 7344 / JCM 9153 / C-125) (Bacillus halodurans): lipA (Q9K7C9)
- Halobacterium salinarum (strain ATCC 29341 / DSM 671 / R1): lipA (B0R7C4)
- Halobacterium salinarum (strain ATCC 700922 / JCM 11081 / NRC-1) (Halobacterium halobium): lipA (Q9HN78)
- Halorhodospira halophila (strain DSM 244 / SL1) (Ectothiorhodospira halophila (strain DSM 244 / SL1)): lipA (A1WT98)
- Halorubrum lacusprofundi (strain ATCC 49239 / DSM 5036 / JCM 8891 / ACAM 34): lipA (B9LR22)
- Herminiimonas arsenicoxydans: lipA (A4G9C6)
- Histophilus somni (strain 129Pt) (Haemophilus somnus): lipA (Q0I1H8)
- Histophilus somni (strain 2336) (Haemophilus somnus): lipA (B0UVP7)
- Homo sapiens (Human): LIAS (O43766)
- Hydrogenovibrio crunogenus (strain DSM 25203 / XCL-2) (Thiomicrospira crunogena): lipA (Q31F42)
- Idiomarina loihiensis (strain ATCC BAA-735 / DSM 15497 / L2-TR): lipA (Q5QYE5)
- Janthinobacterium sp. (strain Marseille) (Minibacterium massiliensis): lipA (A6T345)
- Karelsulcia muelleri (strain GWSS) (Sulcia muelleri): lipA (A8Z609)
- Kineococcus radiotolerans (strain ATCC BAA-149 / DSM 14245 / SRS30216): lipA (A6WD63)
- Klebsiella pneumoniae subsp. pneumoniae (strain ATCC 700721 / MGH 78578): lipA (A6T689)
- Klebsiella variicola (strain 342) (Klebsiella pneumoniae): lipA (B5XZS6)
- Kluyveromyces lactis (strain ATCC 8585 / CBS 2359 / DSM 70799 / NBRC 1267 / NRRL Y-1140 / WM37) (Yeast) (Candida sphaerica): KLLA0F00836g (Q6CLS2)
- Kocuria rhizophila (strain ATCC 9341 / DSM 348 / NBRC 103217 / DC2201): lipA (B2GJ88)
- Komagataella phaffii (strain GS115 / ATCC 20864) (Yeast) (Pichia pastoris): PAS_chr1-4_0425 (C4QYF2)
- Koribacter versatilis (strain Ellin345): lipA (Q1II13)
- Laccaria bicolor (strain S238N-H82 / ATCC MYA-4686) (Bicoloured deceiver) (Laccaria laccata var. bicolor): LACBIDRAFT_181332 (B0CQH8)
- Lachancea thermotolerans (strain ATCC 56472 / CBS 6340 / NRRL Y-8284) (Yeast) (Kluyveromyces thermotolerans): KLTH0D09548g (C5DGZ5)
- Laribacter hongkongensis (strain HLHK9): lipA (C1D5T3)
- Legionella pneumophila (strain Corby): lipA (A5IGG3)
- Legionella pneumophila (strain Lens): lipA (Q5WYF5)
- Legionella pneumophila (strain Paris): lipA (Q5X703)
- Legionella pneumophila subsp. pneumophila (strain Philadelphia 1 / ATCC 33152 / DSM 7513): lipA (Q5ZXI6)
- Leifsonia xyli subsp. xyli (strain CTCB07): lipA (Q6AFG7)
- Leishmania braziliensis: LbrM19_V2.0670 (A4H9Z3)
- Leishmania infantum: LinJ19.0190 (A4HY57)
- Leishmania major: LmjF19.0350 (Q4QDI6)
- Leptospira biflexa serovar Patoc (strain Patoc 1 / ATCC 23582 / Paris): lipA (B0SQ03)
- Leptospira biflexa serovar Patoc (strain Patoc 1 / Ames): lipA (B0SGV6)
- Leptospira borgpetersenii serovar Hardjo-bovis (strain JB197): lipA (Q04T63)
- Leptospira borgpetersenii serovar Hardjo-bovis (strain L550): lipA (Q051I5)
- Leptospira interrogans serogroup Icterohaemorrhagiae serovar Lai (strain 56601): lipA (Q8F3V7)
- Leptospira interrogans serogroup Icterohaemorrhagiae serovar copenhageni (strain Fiocruz L1-130): lipA (Q72RU2)
- Leptothrix cholodnii (strain ATCC 51168 / LMG 8142 / SP-6) (Leptothrix discophora (strain SP-6)): lipA (B1XX30)

This is EC 2.8.1.8, lipoyl synthase.
Other names: lipoate synthase
Class: Transferases (EC 2.-.-.-) > Transferring sulfur-containing groups (EC 2.8.-.-) > Sulfurtransferases (EC 2.8.1.-)
Comments:
- This enzyme catalyzes a step in the de novo biosynthesis of the lipoyl cofactor, the attachment of two sulfhydryl groups to C6 and C8 of a pendant octanoyl chain.
- It is a member of the 'AdoMet radical' (radical SAM) family, all members of which produce the 5'-deoxyadenosin-5'-yl radical and methionine from AdoMet (S-adenosylmethionine) by the addition of an electron from an iron-sulfur center.
- The enzyme contains two [4Fe-4S] clusters.
- The first cluster produces the radicals, which are converted into 5'-deoxyadenosine when they abstract hydrogen atoms from C6 and C8, respectively, leaving reactive radicals at these positions that interact with sulfur atoms within the second (auxiliary) cluster.
- Having donated two sulfur atoms, the auxiliary cluster is degraded during catalysis, but is regenerated immediately by the transfer of a new cluster from iron-sulfur cluster carrier proteins.
- Lipoylation is essential for the function of several key enzymes involved in oxidative metabolism, as it converts apoprotein into the biologically active holoprotein.
- Examples of such lipoylated proteins include pyruvate dehydrogenase (E2 domain), 2-oxoglutarate dehydrogenase (E2 domain), the branched-chain 2-oxoacid dehydrogenases and the glycine cleavage system (H protein).
- An alternative lipoylation pathway involves EC 6.3.1.20, which can lipoylate apoproteins using exogenous lipoic acid (or its analogs). (part 1 of 2)
